Target: ZNF382
Organism: Homo sapiens
Identifier: Q96SR6
Protein name: Zinc finger protein 382

Regulation collected from pathway and interaction resources:
1. TRIM28 (Transcription intermediary factor 1-beta) acts on ZNF382 [HINT, HPRD, PhosphoPoint; PMID 11154279, 31403225, 33961781]
2. TET1 (Methylcytosine dioxygenase TET1) induces transcription of ZNF382 [SIGNOR; PMID 27708339]
3. Transcription factors without a cited paper, each induces transcription of ZNF382: JUN [TFactS]

Intercellular roles and location: intracellular